Pathway: L-lysine biosynthesis via DAP pathway
Organism: Lysinibacillus sphaericus (strain C3-41)

Class: Amino-acid biosynthesis

Sub-pathway: (S)-tetrahydrodipicolinate from L-aspartate
Step 4 of 4: 4-hydroxy-tetrahydrodipicolinate reductase, gene dapB (Bsph_1979), UniProt B1HTF0, EC 1.17.1.8
  (S)-2,3,4,5-tetrahydrodipicolinate + NAD(+) + H2O = (2S,4S)-4-hydroxy-2,3,4,5-tetrahydrodipicolinate + NADH + H(+) [RHEA:35323]
  (S)-2,3,4,5-tetrahydrodipicolinate + NADP(+) + H2O = (2S,4S)-4-hydroxy-2,3,4,5-tetrahydrodipicolinate + NADPH + H(+) [RHEA:35331]
  Location: Cytoplasm
  Evidence for the pathway: by sequence model
